SgaR regulon
Streptococcus dysgalactiae subsp. equisimilis GGS_124, RegPrecise 3

Biological process: Ascorbate utilization
Effector: HPr, phosphocarrier protein; SgaB, ascorbate-specific PTS system EIIB component
Regulator family: BglG
Regulator locus tag: SDEG_2007
Regulog: SgaR - Streptococcaceae
Regulator type: Transcription factor
Regulation mode: repressor
Size: 7 genes in 2 operons
Method: comparative genomics reconstruction; positions are relative to the first gene's start codon

Regulated operons:
- sgaG. Site: AACACAGAACTGTGTG at -94 (score 5.5). Genes: sgaG (SDEG_2006): Predicted L-ascorbate-6-phosphate lactonase (EC 3.1.1.-).
- sgaT-sgaB-sgaC-sgaH-sgaU-sgaE. Site: AACACTTCTTTGTGTG at -104 (score 5). Genes: sgaT (SDEG_2013): Ascorbate-specific PTS system, EIIC component; sgaB (SDEG_2012): Ascorbate-specific PTS system, EIIB component (EC 2.7.1.69); sgaC (SDEG_2011): Ascorbate-specific PTS system, EIIA component (EC 2.7.1.-); sgaH (SDEG_2010): 3-keto-L-gulonate 6-phosphate decarboxylase; sgaU (SDEG_2009): L-xylulose 5-phosphate 3-epimerase (EC 5.1.3.-); sgaE (SDEG_2008): L-ribulose-5-phosphate 4-epimerase (EC 5.1.3.4).
